A KEGG ortholog group

Pathways
  Basal transcription factors (map03022)
  Transcriptional misregulation in cancer (map05202)

Diseases
  Extraskeletal myxoid chondrosarcoma (H00053)

Functional classification
  KEGG Orthology (KO) > Brite Hierarchies > Protein families: genetic information processing > Transcription machinery
  KEGG Orthology (KO) > Brite Hierarchies > Protein families: genetic information processing > Messenger RNA biogenesis
  Transcription machinery > Eukaryotic type > RNA polymerase II system > Basal transcription factors > TFIID
  Messenger RNA biogenesis > Eukaryotic type > mRNA surveillance and transport factors > Transport factors > Ran-mediated transport factors

This ortholog is transcription initiation factor TFIID subunit 15.
KEGG ortholog K14651
Symbol: TAF15, NPL3

Genes in model organisms
  Homo sapiens (human): TAF15
  Mus musculus (house mouse): Taf15
  Caenorhabditis elegans (nematode): fust-1
  Saccharomyces cerevisiae (budding yeast): NPL3
  Rattus norvegicus (rat): Taf15

References
  Jobert L et al. PRMT1 mediated methylation of TAF15 is required for its positive gene regulatory function. Exp Cell Res 315:1273-86 (2009) doi:10.1016/j.yexcr.2008.12.008
